Candidate Mus musculus genes, from OCR of the figure and alias matching: ras, Myc, Sox2

Caption: Schematic representation of the proposed mechanism of FAM289 in GBM cells. FAM289 contributes to tumorigenesis in malignant glioma by interacting with Galectin-1 to promote FAM289 protein translocation into cell nucleus, which could activate the ERK pathway to up regulate DNMTs expression and increase stem-like property gene expression, thereby affecting its drug sensitivity of TMZ in the treatment of glioma. Gal-1: Galectin-1, β1: β1 integrin, p: phosphorylation
Paper: Nuclear FAM289-Galectin-1 interaction controls FAM289-mediated tumor promotion in malignant glioma. Xing Rong Guo, et al. J Exp Clin Cancer Res. 2019;38:394. PMC6731628, F8
Pathway figure: The proposed mechanism of FAM289 in GBM cells
